S1P3 pathway
Source: NCI Pathway Interaction Database, through Pathway Commons. Organism: Homo sapiens.
Pathway Commons derived these pairs by rule from the database's reactions. Any PMIDs belong to those reactions, and may not test the pair.

Relations between its molecules:
- Ca ++ affects MAPK1, MAPK3 [PMID 1330321, 7898932, 7992057, 8223433, 8226933, 8248196 and 72 more].
- GTP affects MAPK1, MAPK3 [PMID 1330321, 7898932, 7992057, 8223433, 8226933, 8248196 and 68 more].
- sphingosine 1-phosphate affects AKT1 [PMID 14657000, 16365044, 16527273]; AKT3 [PMID 16527273]; CXCR4 [PMID 17158356]; GNA11, GNA12, GNA13, GNA14, GNA15, GNAI1, GNAI2, GNAI3, GNAO1, GNAZ; GNAQ, S1PR3 [PMID 25980589]; MAPK1, MAPK3 [PMID 1330321, 7898932, 7992057, 8223433, 8226933, 8248196 and 71 more]; RAC1 [PMID 7627555, 9808620, 9854026, 9860979, 10640397, 10727406 and 50 more]; RHOA [PMID 9831565, 9854026, 11094076, 11150298, 12588974, 12689593 and 9 more]; SRC [PMID 11160627, 11230698, 11709084, 11726541, 17158356, 17349748].
- Each of GNAI1, GNAI3 changes the state of MAPK1, MAPK3 [PMID 1330321, 1883394, 7898932, 7992057, 8125934, 8223433 and 84 more]; RAC1 [PMID 9854026, 10640397, 10734086, 11150298, 12588974, 12810709 and 5 more]; RHOA [PMID 9831565, 11150298, 12689593, 15090462, 15304494, 15703400 and 3 more]; SRC [PMID 11007482, 11029009, 11029403, 11369763, 11689445, 12388769 and 15 more].
- GNAI2 changes the state of MAPK1, MAPK3 [PMID 1330321, 1883394, 7898932, 7992057, 8125934, 8223433 and 84 more]; RAC1 [PMID 9854026, 10640397, 10734086, 11150298, 12588974, 12810709 and 5 more]; RHOA [PMID 9831565, 11150298, 12689593, 15090462, 15304494, 15703400 and 3 more]; SRC [PMID 11007482, 11029009, 11029403, 11160627, 11230698, 11369763 and 20 more].
- Each of GNAO1, GNAZ changes the state of MAPK1, MAPK3 [PMID 1330321, 1883394, 7898932, 7992057, 8125934, 8223433 and 84 more]; RAC1 [PMID 9854026, 10640397, 10734086, 11150298, 12588974, 12810709 and 5 more]; RHOA [PMID 9831565, 11150298, 12689593, 15090462, 15304494, 15703400 and 3 more].
- JAK2 changes the state of MAPK1 [PMID 1330321, 1883394, 7651428, 7898932, 7992057, 8125934 and 918 more]; MAPK3 [PMID 1330321, 1835084, 1883394, 7535768, 7651428, 7687743 and 1053 more].
- PDGFB changes the state of AKT1 [PMID 1374684, 1381348, 1652056, 2466336, 2833705, 7543144 and 185 more].
- PDGFRB changes the state of AKT1 [PMID 1374684, 1381348, 1652056, 2466336, 2833705, 7543144 and 188 more].
- RHOA changes the state of MAPK1, MAPK3 [PMID 1330321, 7898932, 7992057, 8223433, 8226933, 8248196 and 70 more]; RAC1 [PMID 9854026, 10640397, 10734086, 11150298, 12588974, 12810709 and 5 more].
- S1PR3 changes the state of RAC1 [PMID 9854026, 10640397, 10734086, 11150298, 12588974, 12810709 and 5 more]; RHOA [PMID 9831565, 11150298, 12689593, 15090462, 15304494, 15703400 and 3 more].
- SRC changes the state of JAK2 [PMID 8611693, 9111318, 9438854, 10358045, 11369651, 11773439 and 4 more].
- Each of CXCR4, SRC controls phosphorylation of JAK2 [PMID 11773439, 17158356].
- Each of GNAI1, GNAI3, GNAO1, GNAZ controls phosphorylation of AKT1 [PMID 14657000, 16527273]; CXCR4 [PMID 17158356]; MAPK1, MAPK3 [PMID 1330321, 7898932, 7992057, 8223433, 8226933, 8248196 and 68 more]; SRC [PMID 17158356, 17405905].
- GNAI2 controls phosphorylation of AKT1 [PMID 14657000, 16527273]; CXCR4 [PMID 17158356]; MAPK1, MAPK3 [PMID 1330321, 7898932, 7992057, 8223433, 8226933, 8248196 and 68 more]; SRC [PMID 11160627, 11230698, 11709084, 11726541, 17158356, 17349748 and 1 more].
- PDGFB controls phosphorylation of AKT1 [PMID 14657000, 16527273].
- PDGFRB controls phosphorylation of AKT1 [PMID 14657000, 15996891, 16303314, 16527273].
- RHOA controls phosphorylation of MAPK1, MAPK3 [PMID 1330321, 7898932, 7992057, 8223433, 8226933, 8248196 and 68 more].
- S1PR3 controls phosphorylation of AKT1 [PMID 14657000, 16527273]; CXCR4, SRC [PMID 17158356]; MAPK1, MAPK3 [PMID 1330321, 7898932, 7992057, 8223433, 8226933, 8248196 and 68 more].
- Each of FLT1, GNAI1, GNAI2, GNAI3, GNAO1, GNAZ, S1PR3, VEGFA controls expression of AKT3 [PMID 16527273].
- Found in complexes with one another: GNA12, GNA13, S1PR3.
- Found in complexes with one another: GNA11, S1PR3.
- Found in complexes with one another: GNA14, S1PR3.
- Found in complexes with one another: GNA15, S1PR3.
- Found in complexes with one another: GNAI1, S1PR3.
- Found in complexes with one another: GNAI2, S1PR3.
- Found in complexes with one another: GNAI3, S1PR3.
- Found in complexes with one another: GNAO1, S1PR3.
- Found in complexes with one another: GNAQ, S1PR3.
- Found in complexes with one another: GNAZ, S1PR3.
- Found in complexes with one another: FLT1, VEGFA.
- Found in complexes with one another: PDGFB, PDGFRB [PMID 7679113, 11331882, 14681455, 15207811, 18483217].

Genes (25): AKT1, AKT3, CXCR4, FLT1, GNA11, GNA12, GNA13, GNA14, GNA15, GNAI1, GNAI2, GNAI3, GNAO1, GNAQ, GNAZ, JAK2, MAPK1, MAPK3, PDGFB, PDGFRB, RAC1, RHOA, S1PR3, SRC, VEGFA
Small molecules (3): Ca ++; GTP; sphingosine 1-phosphate